Module: Tetracycline/oxytetracycline biosynthesis, pretetramide => tetracycline/oxytetracycline
KEGG module M00780
Class: Pathway modules > Biosynthesis of terpenoids and polyketides > Type II polyketide biosynthesis

[Reaction steps]
1. Pretetramid => 6-Methylpretetramide. S-Adenosyl-L-methionine + Pretetramid <=> S-Adenosyl-L-homocysteine + 6-Methylpretetramide (R09189, EC 2.1.1.-); catalysed by C-methyltransferase (oxyF, K14251).
2. 6-Methylpretetramide => 4-Hydroxy-6-methylpretetramide. 6-Methylpretetramide + NADPH + Oxygen + H+ <=> 4-Hydroxy-6-methylpretetramide + NADP+ + H2O (R05463, EC 1.14.13.232); catalysed by 6-methylpretetramide 4-monooxygenase (oxyE, K14253).
3. 4-Hydroxy-6-methylpretetramide => 4-Keto-anhydrotetracycline. 4-Hydroxy-6-methylpretetramide + NADPH + Oxygen + H+ <=> 4-Keto-anhydrotetracycline + NADP+ + H2O (R05462, EC 1.14.13.233); catalysed by 6-methylpretetramide 4-monooxygenase / 4-hydroxy-6-methylpretetramide 12a-monooxygenase (oxyL, K14252).
  Alternative to steps 2-3: 6-Methylpretetramide => 4-Keto-anhydrotetracycline. 6-Methylpretetramide + 2 NADPH + 2 H+ + 2 Oxygen <=> 4-Keto-anhydrotetracycline + 2 NADP+ + 2 H2O (R09190, EC 1.14.13.232, 1.14.13.233); catalysed by 6-methylpretetramide 4-monooxygenase / 4-hydroxy-6-methylpretetramide 12a-monooxygenase (oxyL, K14252).
4. 4-Keto-anhydrotetracycline => 4-Amino-anhydrotetracycline. 4-Keto-anhydrotetracycline <=> 4-Amino-anhydrotetracycline (R09197); catalysed by aminotransferase (oxyQ, K14254).
5. 4-Amino-anhydrotetracycline => Anhydrotetracycline. 4-Amino-anhydrotetracycline + 2 S-Adenosyl-L-methionine <=> Anhydrotetracycline + 2 S-Adenosyl-L-homocysteine (R09191, EC 2.1.1.335); catalysed by 4-amino-anhydrotetracycline N4-methyltransferase (oxyT, ctcO, K14255).
6. Anhydrotetracycline => 5a,11a-Dehydrotetracycline. Anhydrotetracycline + Oxygen + NADPH + H+ <=> 5a,11a-Dehydrotetracycline + NADP+ + H2O (R04060, EC 1.14.13.38); catalysed by anhydrotetracycline 6-monooxygenase / 5a,11a-dehydrotetracycline 5-monooxygenase (oxyS, cts8, K14256).
7. 5a,11a-Dehydrotetracycline => Tetracycline. Tetracycline + Coenzyme F420 <=> 5a,11a-Dehydrotetracycline + Reduced coenzyme F420 (R05459, EC 1.3.98.4); catalysed by 5a,11a-dehydrotetracycline reductase (oxyR, ctcR, K21301).
8. From the product of step 6: 5a,11a-Dehydrotetracycline => 5a,11a-Dehydrooxytetracycline. 5a,11a-Dehydrotetracycline + NADPH + H+ + Oxygen <=> 5a,11a-Dehydrooxytetracycline + NADP+ + H2O (R09198, EC 1.14.13.234); catalysed by anhydrotetracycline 6-monooxygenase / 5a,11a-dehydrotetracycline 5-monooxygenase (oxyS, cts8, K14256).
9. 5a,11a-Dehydrooxytetracycline => Oxytetracycline. Oxytetracycline + Coenzyme F420 <=> 5a,11a-Dehydrooxytetracycline + Reduced coenzyme F420 (R09192, EC 1.3.98.4); catalysed by 5a,11a-dehydrotetracycline reductase (oxyR, ctcR, K21301).

[Required orthologs, block by block]
1. C-methyltransferase (oxyF, K14251)
2. 6-methylpretetramide 4-monooxygenase / 4-hydroxy-6-methylpretetramide 12a-monooxygenase (oxyL, K14252)
3. 6-methylpretetramide 4-monooxygenase (oxyE, K14253)
4. aminotransferase (oxyQ, K14254)
5. 4-amino-anhydrotetracycline N4-methyltransferase (oxyT, ctcO, K14255)
6. anhydrotetracycline 6-monooxygenase / 5a,11a-dehydrotetracycline 5-monooxygenase (oxyS, cts8, K14256)
7. 5a,11a-dehydrotetracycline reductase (oxyR, ctcR, K21301)

[Logical definition]
K14251 K14252 K14253 K14254 K14255 K14256 K21301

[Organisms with the complete set]
  4 genomes: Bacteria 4
  Including Streptomyces viridifaciens, Streptomyces rimosus, Streptomyces platensis, Kitasatospora aureofaciens

[Pathways]
  Tetracycline biosynthesis (map00253)
  Biosynthesis of type II polyketide products (map01057)
  Metabolic pathways (map01100)
  Biosynthesis of secondary metabolites (map01110)

[Reaction modules]
  RM035  Transamination and N,N-dimethylation in polyketide biosynthesis
